MNXR160208: Adenosine tetraphosphate hydrolase

Reaction: Adenosinetetraphosphate + H2O = ATP + phosphate
Not balanced or not checked.
Compounds:
- Adenosinetetraphosphate (MNXM1093507; biggM:p4a)
- H2O (WATER; mnx:WATER), H2O, charge 0, SMILES [H]O[H]
- ATP (MNXM3; chebi:30616), C10H12N5O13P3, charge -4, SMILES NC1=NC=NC2=C1N=CN2[C@@H]1O[C@H](COP(=O)([O-])OP(=O)([O-])OP(=O)([O-])[O-])[C@@H](O)[C@H]1O
- phosphate (MNXM9; chebi:43474), HO4P, charge -2, SMILES [H]OP(=O)([O-])[O-]

The same reaction in each source database:
- BiGG P4AH (Adenosine tetraphosphate hydrolase): ATP C10H12N5O13P3 + H+ + Phosphate = H2O H2O + Adenosinetetraphosphate
